# YkkC riboswitch regulon

Organism: Bacillus subtilis 168
Source: SubtiWiki

guanidine-binding riboswitch

Targets (2):
Operon ykkC-ykkD
  - ykkC (BSU_13090), subunit of guanidine exporter: RNA switch
  - ykkD (BSU_13100), subunit of guanidine exporter: RNA switch

Locus: BSU_misc_RNA_16
